{[NiFe]-hydrogenase large subunit}-Fe(CO)(CN)2 (cpd48774) in ModelSEED biochemistry

formula C3H4FeN2OR4S4, charge 3; SMILES *S.*S.*S.*[SH]~[Fe+2]([C]#N)([C]#N)[C]#[O+]

MetaCyc HycE-Fe-CO-CN2

Formed in:
- a [NiFe]-hydrogenase large subunit + [HypCDE]-Fe(CO)(CN)2 <=> {[NiFe]-hydrogenase large subunit}-Fe(CO)(CN)2 + a HypCDE trimer (rxn57934)
Consumed in:
- {[NiFe]-hydrogenase large subunit}-Fe(CO)(CN)2 + Ni-[HypA hydrogenase accessory protein] <=> [NiFe]-hydrogenase large subunit with unformed NiFe(CO)(CN)2 cofactor + a HypA hydrogenase accessory protein (rxn58213)